# TEAD2-multiprotein complex
Organism: Mus musculus
Source: CORUM 5.0

Subunits:
1. Mpdz
2. Tead2
3. Yap1
4. Ywhaq